Organism: Actinobacillus pleuropneumoniae (Haemophilus pleuropneumoniae)

Sub-pathway: ADP-L-glycero-beta-D-manno-heptose from D-glycero-beta-D-manno-heptose 7-phosphate
Step 1 of 4: Bifunctional protein HldE, gene hldE, UniProt Q8GLU7, EC 2.7.1.167, 2.7.7.70
  D-glycero-beta-D-manno-heptose 7-phosphate + ATP = D-glycero-beta-D-manno-heptose 1,7-bisphosphate + ADP + H(+) [RHEA:27473]
  D-glycero-beta-D-manno-heptose 1-phosphate + ATP + H(+) = ADP-D-glycero-beta-D-manno-heptose + diphosphate [RHEA:27465]
  Function: Catalyzes the phosphorylation of D-glycero-D-manno-heptose 7-phosphate at the C-1 position to selectively form D-glycero-beta-D-manno-heptose-1,7-bisphosphate.
  Function: Catalyzes the ADP transfer from ATP to D-glycero-beta-D-manno-heptose 1-phosphate, yielding ADP-D-glycero-beta-D-manno-heptose.
Step 3 of 4: Bifunctional protein HldE, gene hldE, UniProt Q8GLU7, EC 2.7.1.167, 2.7.7.70
  D-glycero-beta-D-manno-heptose 7-phosphate + ATP = D-glycero-beta-D-manno-heptose 1,7-bisphosphate + ADP + H(+) [RHEA:27473]
  D-glycero-beta-D-manno-heptose 1-phosphate + ATP + H(+) = ADP-D-glycero-beta-D-manno-heptose + diphosphate [RHEA:27465]
  Function: Catalyzes the phosphorylation of D-glycero-D-manno-heptose 7-phosphate at the C-1 position to selectively form D-glycero-beta-D-manno-heptose-1,7-bisphosphate.
  Function: Catalyzes the ADP transfer from ATP to D-glycero-beta-D-manno-heptose 1-phosphate, yielding ADP-D-glycero-beta-D-manno-heptose.

Pathway: ADP-L-glycero-beta-D-manno-heptose biosynthesis (nucleotide-sugar biosynthesis) in Actinobacillus pleuropneumoniae (Haemophilus pleuropneumoniae).
